Reaction: diphosphate (MNXM11) + alpha-selinene (MNXM735789) = (2E,6E)-farnesyl diphosphate (MNXM1363833)
Mass and charge balanced.
Compounds:
- diphosphate (MNXM11; chebi:33019), HO7P2, charge -3, SMILES [H]OP(=O)([O-])OP(=O)([O-])[O-]
- alpha-selinene (MNXM735789; chebi:59961), C15H24, charge 0, SMILES C=C(C)[C@@H]1CC[C@@]2(C)CCC=C(C)[C@@H]2C1
- (2E,6E)-farnesyl diphosphate (MNXM1363833; chebi:175763), C15H25O7P2, charge -3, SMILES CC(C)=CCC/C(C)=C/CC/C(C)=C/COP(=O)([O-])OP(=O)([O-])[O-]

The same reaction in each source database:
- KEGG: trans,trans-Farnesyl diphosphate <=> alpha-Selinene + Diphosphate
- MetaCyc: (2E,6E)-farnesyl diphosphate => alpha-selinene + diphosphate
- Rhea: (2E,6E)-farnesyl diphosphate = alpha-selinene + diphosphate

Names: (2E,6E)-farnesyl-diphosphate diphosphate-lyase (cyclizing, alpha-selinene-forming); alpha-selinene synthase
EC numbers: 4.2.3.198 (alpha-selinene synthase)
Source identifiers: KEGG R12260, MetaCyc RXN-8587, Rhea 47052
MetaNetX MNXR122385
